# Insertion element IS150 uncharacterized 19.7 kDa protein (insJ, b3557, UniProt P19768)

Organism: Escherichia coli K-12 MG1655
General function: sequence-specific DNA binding

## Gene Ontology
Function: sequence-specific DNA binding